A compound

Properties
  Formula: C94H156N8O27P2
  Exact mass: 1891.0555
  Mol weight: 1892.23

Pathways
  Vancomycin resistance (map01502)

Classification
  Lipids > PR  Prenol lipids > PR03 Polyprenols > PR0303 Bactoprenol diphosphates

This compound is Undecaprenyl-diphospho-N-acetylmuramoyl-(N-acetylglucosamine)-L-alanyl-gamma-D-glutamyl-L-lysyl-D-alanyl-D-serine.
KEGG compound C20874
Also called: GlcNAc-(1->4)-MurNAc(oyl-L-Ala-gamma-D-Glu-L-Lys-D-Ala-D-Ser)-diphosphoundecaprenol

Cross-references
  PubChem: 254741340
